DCD (dermcidin)
Signalling relations curated in SPIKE. Organism: Homo sapiens.

- Interacts with: TNFRSF14 (Y2H) [PMID 17145710, 17353931]; CDC42BPB (Y2H) [PMID 17145710, 17353931]; EIF2B1 (Y2H) [PMID 17145710, 17353931]; SPHKAP (IP) [PMID 17353931]; MED26 (Y2H) [PMID 17145710]; FAM107A (Y2H) [PMID 17145710, 17353931]; ILK (Y2H) [PMID 17145710]; ZNRD2 (Y2H) [PMID 17145710]; RAD51D (Y2H) [PMID 17145710, 17353931]; CD2BP2 (Y2H) [PMID 17145710, 17353931]; MED9 (Y2H) [PMID 17145710]; VDAC1 (Y2H) [PMID 17145710, 17353931]; YWHAZ (Y2H) [PMID 17145710]